MetR regulon
Klebsiella pneumoniae subsp. pneumoniae MGH 78578, RegPrecise 3

Biological process: Methionine biosynthesis
Effector: Homocysteine
Regulator family: LysR
Regulator locus tag: KPN_04324
Regulog: MetR - Enterobacteriales
Regulator type: Transcription factor
Regulation mode: repressor (activator)
Size: 12 genes in 11 operons
Method: comparative genomics reconstruction; positions are relative to the first gene's start codon

Regulated operons:
Operon metR
  Sites: AAGAAAAAATCTCAA at -217 (score 4); GTGAAGGACTTTCAT at -13 (score 4.9)
  metR (KPN_04324): Homocysteine-responsive transcriptional regulator of methionine metabolism, LysR family
Operon metE
  Site: ATGAAAGTCCTTCAC at -249 (score 4.9)
  metE (KPN_04325): 5-methyltetrahydropteroyltriglutamate--homocysteine methyltransferase (EC 2.1.1.14)
Operon metQ2
  Site: ATGAAATCCTCTCAA at -98 (score 3.9)
  metQ2 (KPN_02168): Methionine ABC transporter substrate-binding protein
Operon glyA
  Site: ATGAAGAATTTGCAT at -216 (score 4.7)
  glyA (KPN_02876): Serine hydroxymethyltransferase (EC 2.1.2.1)
Operon metE2
  Sites: TTGAAAATTTTTCAT at -152 (score 5); ATGAAATATTCTCGT at -132 (score 4.2)
  metE2 (KPN_01615): Methionine synthase II, vitamin-B12 independent (EC 2.1.1.14)
Operon luxS
  Site: ATGCGCGTCTTTCAT at -83 (score 4.2)
  luxS (KPN_03018): S-ribosylhomocysteine lyase (EC 4.4.1.21) / Autoinducer-2 production protein LuxS
Operon hmp
  Site: ATGCAAATTCTTCAT at -124 (score 4.7)
  hmp (KPN_02877): Flavohemoprotein (Hemoglobin-like protein) (Flavohemoglobin) (Nitric oxide dioxygenase) (EC 1.14.12.17)
Operon metH
  Site: CTGAACATGTCTCAT at -106 (score 4.3)
  metH (KPN_04399): 5-methyltetrahydrofolate--homocysteine methyltransferase (EC 2.1.1.13)
Operon metF
  Sites: ATGAACTTTTTTCAT at -155 (score 4.8); ATGAGCTTTTTTCAC at 0 (score 4.6)
  metF (KPN_04239): 5,10-methylenetetrahydrofolate reductase (EC 1.5.1.20)
Operon metA
  Site: GTGAAATTTTCTCAC at -111 (score 4.8)
  metA (KPN_04394): Homoserine O-succinyltransferase (EC 2.3.1.46)
Operon PF08908-metE2-2
  Site: ATGAGGATGGCTCAT at -192 (score 4.2)
  PF08908 (KPN_02153): Protein of unknown function DUF1852
  metE2-2 (KPN_02152): Methionine synthase II, vitamin-B12 independent (EC 2.1.1.14)
